# znuCB

Organism: Escherichia coli K-12 MG1655
Source: RegulonDB 14.5
Location: 1942662-1944199, forward strand
Promoter sequences: the transcription start is the capital letter

Genes in order:
1. znuC (b1858): Zn2+ ABC transporter ATP binding subunit
2. znuB (b1859): Zn2+ ABC transporter membrane subunit

Transcription units:
- znuC, znuB, from promoter znuCp (sigma70), start -28 from znuC, sequence tatgtaacataatgcgaccaataatcgtaatgaatatgagaagtgtgatattataacattTcatgactactgcaagactaa; activated by OxyR; repressed by Zur-Zn2+. Weak evidence, PMID 9680209, 32385082, 16159766.
